Pathway figure: Schematic diagram for LNnT production by engineered S
Paper: Metabolic Engineering
of Saccharomyces
cerevisiae for the Efficient Production of Human Milk
Oligosaccharide, Lacto‑N‑neotetraose
(LNnT). Nitesh Kumar Mund, et al. Chem Bio Eng. 2025 Sep 26;3(1). PMC12833624, F1

Caption: A schematic diagram for LNnT production by engineered S. cerevisiae. Module I, the synthesis of LNnT from lactose. Module II, transportation of lactose from medium into the cells. Module III, (a) the pathway for the synthesis of UDP-N-acetylglucosamine and (b) UDP galactose through the Leloir Pathway. The genes in the green box were overexpressed in this study. The designated genes encode the following enzymes: lgtA, β-1,3-N-acetylglucosaminyltransferase; lgtB, β-1,4-galactosyltransferase; lac12, lactose permease; gal10, UDP-glucose-4-epimerase; gal1, galactokinase; gal7, galactose-1P uridylyltransferase, gfa 1, glucosamine-fructose-6-phosphate aminotransferase 1; gna1, glucosamine-6-phosphate N-acetyltransferase 1; pcm1, phosphoacetlglucosamine mutase 1; qri1, UDP-N-acetylglucosamine pyrophosphorylase
